Data on one enzyme class from the literature (BRENDA)
Natural substrates and products in Pediococcus acidilactici: 2-aminobutanoate + 2-oxoglutarate -> succinate semialdehyde + L-glutamate [Wenger 2020]
Substrates and products in Pediococcus acidilactici: 2-aminobutanoate + 2-oxobutyrate <=> succinate semialdehyde + ? (high activity in the reverse reaction) [Wenger 2020]; 2-aminobutanoate + 2-oxoglutarate <=> succinate semialdehyde + L-glutamate (high activity) [Wenger 2020]; L-alanine + 2-oxoglutarate <=> pyruvate + L-glutamate [Wenger 2020]; L-cysteine + 2-oxoglutarate <=> mercaptopyruvate + L-glutamate [Wenger 2020]; L-leucine + 2-oxoglutarate <=> 4-methyl-2-oxopentanoate + L-glutamate (best substrate) [Wenger 2020]; L-methionine + 2-oxoglutarate <=> 4-(methylsulfanyl)-2-oxobutanoate + L-glutamate (high activity) [Wenger 2020]; L-phenylalanine + 2-oxoglutarate <=> phenylpyruvate + L-glutamate [Wenger 2020]; substrate specificity, overview. The transaminase catalyzes the reversible transfer of the amino group from L-Leu, L-Met, 2-aminobutanoate (AABA), L-Ala, L-Cys, and L-Phe to the amino group acceptor 2-oxoglutarate. 2-Oxobutyrate can replace 2-oxoglutarate as an amino group acceptor. In this case, AABA is produced at significantly higher levels than glutamate. No activity with L-Ser, L-Asp, L-Ile, L-Val, and L-Thr [Wenger 2020]
Cofactors in Pediococcus acidilactici: pyridoxal 5'-phosphate [Wenger 2020]
Function in Pediococcus acidilactici: physiological function (Pediococcus acidilactici possesses a species-specific aminotransferase. The aminotransferase catalyzes the reversible transfer of an amino group to 2-oxo butyrate to form 2-aminobutyrate. The aminotransferase uses a variety of amino acids as amino group donor. During cheese ripening, the bacterial Pediococcus acidilactici strains all produce the non-proteinogenic amino acid, alpha-aminobutyrate (AABA)) [Wenger 2020]
pH optimum in Pediococcus acidilactici: 5.5 (assay at) [Wenger 2020]
Temperature optimum in Pediococcus acidilactici: 37 °C (assay at) [Wenger 2020]
Cloning in Pediococcus acidilactici: gene aat, DNA and amino acid sequence determination and analysis, sequence comparisons, recombinant expression of His-tagged enzyme in Escherichia coli [Wenger 2020]
Purification in Pediococcus acidilactici: recombinant His-tagged enzyme from Escherichia coli by nickel affinity chromatography [Wenger 2020]
Natural substrates and products in Pediococcus acidilactici FAM18098: 2-aminobutanoate + 2-oxoglutarate -> succinate semialdehyde + L-glutamate [Wenger 2020]
Substrates and products in Pediococcus acidilactici FAM18098: L-alanine + 2-oxoglutarate <=> pyruvate + L-glutamate [Wenger 2020]; L-leucine + 2-oxoglutarate <=> 4-methyl-2-oxopentanoate + L-glutamate (best substrate) [Wenger 2020]; L-phenylalanine + 2-oxoglutarate <=> phenylpyruvate + L-glutamate [Wenger 2020]; substrate specificity, overview. The transaminase catalyzes the reversible transfer of the amino group from L-Leu, L-Met, 2-aminobutanoate (AABA), L-Ala, L-Cys, and L-Phe to the amino group acceptor 2-oxoglutarate. 2-Oxobutyrate can replace 2-oxoglutarate as an amino group acceptor. In this case, AABA is produced at significantly higher levels than glutamate. No activity with L-Ser, L-Asp, L-Ile, L-Val, and L-Thr [Wenger 2020]

Enzyme: EC 2.6.1.B23: 2-aminobutyrate-2-oxoglutarate transaminase.
BRENDA pathways: phenylalanine metabolism
KEGG pathways: Biosynthesis of secondary metabolites; Cysteine and methionine metabolism; Phenylalanine metabolism; Phenylalanine, tyrosine and tryptophan biosynthesis; Tropane, piperidine and pyridine alkaloid biosynthesis
MetaCyc pathways: L-phenylalanine biosynthesis I; L-phenylalanine degradation II (anaerobic); L-phenylalanine degradation III; L-phenylalanine degradation IV (mammalian, via side chain); L-phenylalanine degradation VI (reductive Stickland reaction)
Protein in Pediococcus acidilactici: studied in [Wenger 2020]
Names used in Pediococcus acidilactici: AAT [Wenger 2020]
Protein in Pediococcus acidilactici FAM18098: studied in [Wenger 2020]

References:
[Wenger 2020] Wenger, A.; Schmidt, R.S.; Portmann, R.; Roetschi, A.; Eugster, E.; Weisskopf, L.; Irmler, S. Identification of a species-specific aminotransferase in Pediococcus acidilactici capable of forming alpha-aminobutyrate (2020), AMB Express, 10, 100 .